Sarcomere, Z-disc
KEGG network element N01820, Homo sapiens
Type: Reference

[Definition]
Actin_thin_filament == ACTA/C == (MYOT+ACTN2/3) == (MLP,MYOZ,MYPN,MARP,FLNC,Formin,CEFIP)

[Steps]
1. Actin_thin_filament forms a complex with ACTA/C (ACTA1, ACTC1).
2. ACTA/C forms a complex with (MYOT+ACTN2/3) (MYOT+(ACTN2, ACTN3)).
3. (MYOT+ACTN2/3) forms a complex with (MLP,MYOZ,MYPN,MARP,FLNC,Formin,CEFIP) (((CSRP1, CSRP3, PDLIM1, PDLIM2, PDLIM3, PDLIM4, PDLIM5, LDB3, PDLIM7, FHL1, FHL2, FHL3), (MYOZ1, MYOZ2, MYOZ3), MYPN, (ANKRD1, ANKRD2, ANKRD23), FLNC, (FHOD3, DAAM1, DAAM2), C10orf71)).

[Genes]
- ACTA1; actin alpha 1, skeletal muscle (GeneID 58)
- ACTC1; actin alpha cardiac muscle 1 (GeneID 70)
- MYOT; myotilin (GeneID 9499)
- ACTN2; actinin alpha 2 (GeneID 88)
- ACTN3; actinin alpha 3 (GeneID 89)
- CSRP1; cysteine and glycine rich protein 1 (GeneID 1465)
- CSRP3; cysteine and glycine rich protein 3 (GeneID 8048)
- PDLIM1; PDZ and LIM domain 1 (GeneID 9124)
- PDLIM2; PDZ and LIM domain 2 (GeneID 64236)
- PDLIM3; PDZ and LIM domain 3 (GeneID 27295)
- PDLIM4; PDZ and LIM domain 4 (GeneID 8572)
- PDLIM5; PDZ and LIM domain 5 (GeneID 10611)
- LDB3; LIM domain binding 3 (GeneID 11155)
- PDLIM7; PDZ and LIM domain 7 (GeneID 9260)
- FHL1; four and a half LIM domains 1 (GeneID 2273)
- FHL2; four and a half LIM domains 2 (GeneID 2274)
- FHL3; four and a half LIM domains 3 (GeneID 2275)
- MYOZ1; myozenin 1 (GeneID 58529)
- MYOZ2; myozenin 2 (GeneID 51778)
- MYOZ3; myozenin 3 (GeneID 91977)
- MYPN; myopalladin (GeneID 84665)
- ANKRD1; ankyrin repeat domain 1 (GeneID 27063)
- ANKRD2; ankyrin repeat domain 2 (GeneID 26287)
- ANKRD23; ankyrin repeat domain 23 (GeneID 200539)
- FLNC; filamin C (GeneID 2318)
- FHOD3; formin homology 2 domain containing 3 (GeneID 80206)
- DAAM1; dishevelled associated activator of morphogenesis 1 (GeneID 23002)
- DAAM2; dishevelled associated activator of morphogenesis 2 (GeneID 23500)
- CEFIP; chromosome 10 open reading frame 71 (GeneID 118461)

[Network maps]
- Cytoskeleton in muscle cells (nt06539)

[References]
- Henderson CA et al. Overview of the Muscle Cytoskeleton. Compr Physiol 7:891-944 (2017) doi:10.1002/cphy.c160033
- Smith LR et al. Systems analysis of biological networks in skeletal muscle function. Wiley Interdiscip Rev Syst Biol Med 5:55-71 (2013) doi:10.1002/wsbm.1197
